# Fnr regulon

Organism: Shewanella sp W3-18-1
Source: RegPrecise 3
Regulator type: Transcription factor
Size: 78 genes in 27 operons
Method: comparative genomics reconstruction; positions are relative to the first gene's start codon

Regulated operons:
- Sama_0549. Site: TTGATCAGGATCAG at -75 (score 4.2). Genes: Sama_0549 (Sputw3181_3398): Conserved hypothetical protein.
- ydhD. Site: GTGATGTGAATCAT at -152 (score 4.5). Genes: ydhD (Sputw3181_2337): Glutaredoxin-related protein.
- cyaB. Site: TTGATCCAGATCAC at -97 (score 4.6). Genes: cyaB (Sputw3181_3024): Adenylate cyclase (EC 4.6.1.1).
- hupE. Site: GTGATTAGGATCAA at -97 (score 4.3). Genes: hupE (Sputw3181_3717): Predicted metal transporter.
- fdhX2-fdhA2-fdhB2-fdhC2. Site: CTGTTCTAGATCAA at -185 (score 4.3). Genes: fdhX2 (Sputw3181_3874): Formate dehydrogenase, subunit or accessory protein; fdhA2 (Sputw3181_3875): Formate dehydrogenase, major subunit (EC 1.2.1.2); fdhB2 (Sputw3181_3876): Formate dehydrogenase, iron-sulfur subunit (EC 1.2.1.2); fdhC2 (Sputw3181_3877): Formate dehydrogenase, gamma subunit (EC 1.2.1.2).
- cydA-cydB-ybgT. Site: TTGATTTGAATCAA at -339 (score 4.9). Genes: cydA (Sputw3181_1366): Cytochrome d ubiquinol oxidase, subunit I (EC 1.10.3.-); cydB (Sputw3181_1367): Cytochrome d ubiquinol oxidase, subunit II (EC 1.10.3.-); ybgT (Sputw3181_1368): Cyd operon protein YbgT.
- ccoN-ccoO-ccoQ-ccoP-ccoH-ccoI-ccoS-ccoX-fnr. Sites: TTGATCTAGATCAA at -210 (score 5.6); TTGACATTGCTCAA at -167 (score 3.9). Genes: ccoN (Sputw3181_2046): Cytochrome c oxidase, cbb3-type, subunit CcoN (EC 1.9.3.1); ccoO (Sputw3181_2047): Cytochrome c oxidase, cbb3-type, subunit CcoO (EC 1.9.3.1); ccoQ (Sputw3181_2048): Cytochrome c oxidase, cbb3-type, subunit CcoQ (EC 1.9.3.1); ccoP (Sputw3181_2049): Cytochrome c oxidase, cbb3-type, subunit CcoP (EC 1.9.3.1); ccoH (Sputw3181_2050): Cytochrome c oxidase, cbb3-type, biogenesis protein CcoH; ccoI (Sputw3181_2051): Cytochrome c oxidase, maturation protein CcoI; Copper-translocating P-type ATPase (EC 3.6.3.4); ccoS (Sputw3181_2052): Cytochrome c oxidase, maturation protein CcoS, involved in heme b insertion; ccoX (Sputw3181_2053): Cytochrome c oxidase, cbb3-type, predicted component; fnr (Sputw3181_2054): Anaerobic metabolism transcriptional regulator Fnr, Fnr family.
- napE2-napD2-napA2-napB2-napC2. Site: ATGATCTGGATCAA at -172 (score 5.4). Genes: napE2 (Sputw3181_2107): Periplasmic nitrate reductase component NapE; napD2 (Sputw3181_2106): Periplasmic nitrate reductase component NapD; napA2 (Sputw3181_2105): Periplasmic nitrate reductase precursor (EC 1.7.99.4); napB2 (Sputw3181_2104): Nitrate reductase cytochrome c550-type subunit; napC2 (Sputw3181_2103): Cytochrome c-type protein NapC.
- nrfA. Site: TTGATCTGGCGCAA at -122 (score 4.9). Genes: nrfA (Sputw3181_3486): Nitrite reductase, cytochrome c(552) (EC 1.7.2.2).
- uspE. Site: TTGATCTAGAACAA at -72 (score 4.9). Genes: uspE (Sputw3181_2055): Universal stress protein E.
- gltP. Site: GTGATATAGATCAT at -131 (score 4.7). Genes: gltP (Sputw3181_3312): Sodium/glutamate symport protein.
- coxB-coxA-coxZ-coxC. Site: GTGATCTTGATCAA at -305 (score 4.9). Genes: coxB (Sputw3181_0133): Cytochrome c oxidase, polypeptide II (EC 1.9.3.1); coxA (Sputw3181_0132): Cytochrome c oxidase, polypeptide I (EC 1.9.3.1); coxZ (Sputw3181_0131): Cytochrome c oxidase biogenesis protein, predicted copper delivery; coxC (Sputw3181_0130): Cytochrome c oxidase, polypeptide III (EC 1.9.3.1).
- ompW. Site: TTGATTTAGATCAA at -103 (score 5.3). Genes: ompW (Sputw3181_2709): Outer membrane protein W precursor.
- narQ-narP. Site: TTGCGCCAGATCAA at -133 (score 4.5). Genes: narQ (Sputw3181_3487): Nitrate/nitrite sensor protein NarQ (EC 2.7.3.-); narP (Sputw3181_3488): Nitrate/nitrite response regulator protein NarP, LuxR family.
- etfD. Site: TTGGCCTAGATCAA at -198 (score 4.2). Genes: etfD (Sputw3181_0242): Electron transfer flavoprotein-ubiquinone oxidoreductase (EC 1.5.5.1).
- aer. Site: GTGAGCTTAATCAA at -32 (score 4.2). Genes: aer (Sputw3181_1286): Aerotaxis sensor receptor protein.
- fdhD-SO4502. Site: TTGAAGTAGATCAT at -127 (score 4.8). Genes: fdhD (Sputw3181_3865): Formate dehydrogenase chain D (EC 1.2.1.2); SO4502 (Sputw3181_3864): Conserved hupothetical protein.
- bfr2-bfr1. Site: TTGATTTAGATCAA at -44 (score 5.3). Genes: bfr2 (Sputw3181_3228): Bacterioferritin; bfr1 (Sputw3181_3227): Bacterioferritin.
- napD-napA-napG-napH-napB. Site: TTGATCCCGATCGA at -143 (score 4.2). Genes: napD (Sputw3181_0796): Periplasmic nitrate reductase component NapD; napA (Sputw3181_0795): Periplasmic nitrate reductase precursor (EC 1.7.99.4); napG (Sputw3181_0794): Periplasmic nitrate reductase, ferredoxin-type protein NapG; napH (Sputw3181_0793): Polyferredoxin NapH (periplasmic nitrate reductase); napB (Sputw3181_0792): Nitrate reductase cytochrome c550-type subunit.
- lldP-dld. Site: ATGATCTAGATCAT at -175 (score 5.3). Genes: lldP (Sputw3181_2834): L-lactate permease; dld (Sputw3181_2835): Predicted lactate dehydrogenase, Fe-S protein, FAD/FMN-containing.
- hyaA-hyaB-hyaC-hyaD-hyaE-hyaF. Site: TTGATATACATCAA at -103 (score 4.9). Genes: hyaA (Sputw3181_1924): Ni/Fe-hydrogenase, small chain precursor (EC 1.12.5.1); hyaB (Sputw3181_1923): Ni/Fe-hydrogenase, large chain (EC 1.12.5.1); hyaC (Sputw3181_1922): Ni/Fe hydrogenase, cytochrome b subunit (EC 1.12.5.1); hyaD (Sputw3181_1921): Ni/Fe hydrogenase, maturation protease (EC 1.12.5.1); hyaE (Sputw3181_1920): Ni/Fe hydrogenase, predicted component (EC 1.12.5.1); hyaF (Sputw3181_1919): Ni/Fe hydrogenase, metallocenter assembly protein (EC 1.12.5.1).
- nrdD-nrdG. Sites: ATGACTTAGGTCAA at -203 (score 3.9); ATGATCTGGATCAT at -121 (score 5.2). Genes: nrdD (Sputw3181_2559): Ribonucleotide reductase of class III (anaerobic), large subunit (EC 1.17.4.2); nrdG (Sputw3181_2558): Ribonucleotide reductase of class III (anaerobic), activating protein (EC 1.97.1.4).
- feoA-feoB. Site: TTGATCTAGGTAAA at -89 (score 4.3). Genes: feoA (Sputw3181_2621): Ferrous iron transport protein A; feoB (Sputw3181_2620): Ferrous iron transport protein B.
- SO0579. Site: TTGATATAAGTCAA at -152 (score 4.3). Genes: SO0579 (Sputw3181_0643): Predicted serine/threonine protein kinase.
- moaA-moaC-moaD-moaE-modA-modB-modC. Site: TTGATCTAGGCCAA at -152 (score 4.5). Genes: moaA (Sputw3181_0243): Molybdenum cofactor biosynthesis protein MoaA; moaC (Sputw3181_0244): Molybdenum cofactor biosynthesis protein MoaC; moaD (Sputw3181_0245): Molybdenum cofactor biosynthesis protein D; moaE (Sputw3181_0246): Molybdenum cofactor biosynthesis protein MoaE; modA (Sputw3181_0247): Molybdenum ABC transporter, substrate-binding protein (TC 3.A.1.8.1); modB (Sputw3181_0248): Molybdenum ABC transporter, permease protein (TC 3.A.1.8.1); modC (Sputw3181_0249): Molybdenum ABC transporter, ATP-binding protein (TC 3.A.1.8.1).
- frdC2-frdC1-frdA-frdB. Site: GTGAGGTAGCTCAC at -108 (score 3.8). Genes: frdC2 (Sputw3181_0498): Fumarate reductase, cytochrome b subunit; frdC1 (Sputw3181_0499): Fumarate reductase, cytochrome b subunit; frdA (Sputw3181_0500): Fumarate reductase, flavoprotein subunit; frdB (Sputw3181_0501): Fumarate reductase, iron-sulfur protein (EC 1.3.99.1).
- SO4504-SO4505-SO4506-SO4507-fdhX-fdhA1-fdhB1-fdhC1. Site: ATGATCTACTTCAA at -136 (score 4.5). Genes: SO4504 (Sputw3181_3866): Conserved hypothetical protein; SO4505 (Sputw3181_3867): Predicted formate dehydrogenase associated protein; SO4506 (Sputw3181_3868): Predicted iron-sulfur cluster-binding protein; SO4507 (Sputw3181_3869): Predicted formate dehydrogenase-specific chaperone; fdhX (Sputw3181_3870): Formate dehydrogenase subunit or accessory protein; fdhA1 (Sputw3181_3871): Formate dehydrogenase, major subunit (EC 1.2.1.2); fdhB1 (Sputw3181_3872): Formate dehydrogenase, iron-sulfur subunit (EC 1.2.1.2); fdhC1 (Sputw3181_3873): Formate dehydrogenase, gamma subunit.

Biological process: Anaerobic metabolism
Effector: Oxygen
Regulator family: CRP
Regulator locus tag: Sputw3181_2054
Regulog: Fnr - Shewanellaceae
